Clopenthixol
Homo sapiens, Comparative Toxicogenomics Database, MeSH D003006

Clopenthixol results in decreased activity of protein:
- KCNH2 (PMID 28551711)
